choline biosynthesis III (MetaCyc pathway)

3 reactions in ModelSEED biochemistry, ordered through shared intermediates.

1. CTP + H+ + Phosphocholine <=> PPi + CDPcholine
  CTP:choline-phosphate cytidylyltransferase, rxn01380; EC 2.7.7.15; dG'0 1.0 +/- 0.0 kcal/mol (openTECR)
2. CDPcholine + 1,2-dipalmitoylglycerol <=> CMP + H+ + 1,2-dihexadecanoyl-sn-glycero-3-phosphocholine
  phosphocholine diacylglyceroltransferase, rxn37255; EC 2.7.8.2
3. H2O + Lecithin <=> H+ + Choline + L-PHOSPHATIDATE
  lecithinase D, rxn20542; EC 3.1.4.4

Classes: Choline Biosynthesis; Amine and Polyamine Biosynthesis; Phospholipid Biosynthesis; Fatty Acid and Lipid Biosynthesis

Contained in: superpathway of choline biosynthesis

Contains: diacylglycerol biosynthesis (PUFA enrichment in oilseed)